A pathway curated in 13 organisms.

Sub-pathway: acetate and pyruvate from L-glutamate
Step 1 of 4:
- Glutamate mutase sigma subunit (EC 5.4.99.1), 11 proteins: (2S,3S)-3-methyl-L-aspartate = L-glutamate
- Glutamate mutase epsilon subunit (EC 5.4.99.1), 10 proteins: (2S,3S)-3-methyl-L-aspartate = L-glutamate
- Glutamate mutase sigma subunit 1 (EC 5.4.99.1), 1 protein: (2S,3S)-3-methyl-L-aspartate = L-glutamate
- Glutamate mutase sigma subunit 2 (EC 5.4.99.1), 1 protein: (2S,3S)-3-methyl-L-aspartate = L-glutamate
Step 2 of 4:
- Methylaspartate ammonia-lyase (EC 4.3.1.2), 3 proteins: (2S,3S)-3-methyl-L-aspartate = mesaconate + NH4(+)
- Methylaspartate ammonia-lyase 1 (EC 4.3.1.2), 1 protein: (2S,3S)-3-methyl-L-aspartate = mesaconate + NH4(+)
- Methylaspartate ammonia-lyase 2 (EC 4.3.1.2), 1 protein: (2S,3S)-3-methyl-L-aspartate = mesaconate + NH4(+)

Pathway: L-glutamate degradation via mesaconate pathway (amino-acid degradation).
